piclamilast
Sus scrofa, Comparative Toxicogenomics Database, MeSH C087566

Effects on cell and tissue processes:
- piclamilast promotes the reaction [Colforsin inhibits the reaction [15-Hydroxy-11 alpha,9 alpha-(epoxymethano)prosta-5,13-dienoic Acid results in increased vasoconstriction]], in Coronary Vessels (PMID 20050852)
